Regulon: SdaR regulon
Organism: Cupriavidus taiwanensis
Source: RegPrecise 3
Regulator type: Transcription factor
Size: 2 genes in 1 operons
Method: comparative genomics reconstruction; positions are relative to the first gene's start codon
Biological process: Glucuronate utilization; Glucarate utilization; Galactarate utilization
Regulator family: GntR/Others
Regulator locus tag: RALTA_A1241
Regulog: SdaR - Ralstonia

Regulated operons:
- sdaR-COG579. Site: AAGCTGTCAGACAGCCT at -32 (score 5.9). Genes: sdaR (RALTA_A1241): Predicted regulator of D-glucarate/D-galactarate utilization, GntR family; COG579 (RALTA_A1240): 2-hydroxyglutarate dehydrogenase.
